L-tryptophan biosynthesis in Mycobacterium leprae (strain TN)

Class: Amino-acid biosynthesis

Sub-pathway: L-tryptophan from chorismate
Step 1 of 5: Anthranilate synthase component 1, gene trpE (ML1269), UniProt Q9X7C5, EC 4.1.3.27
  chorismate + L-glutamine = anthranilate + pyruvate + L-glutamate + H(+) [RHEA:21732]
  Cofactors: Mg(2+)
  Regulation: Feedback inhibited by tryptophan.
  Function: Part of a heterotetrameric complex that catalyzes the two-step biosynthesis of anthranilate, an intermediate in the biosynthesis of L-tryptophan. In the first step, the glutamine-binding beta subunit (TrpG) of anthranilate synthase (AS) provides the glutamine amidotransferase activity which generates ammonia as a substrate that, along with chorismate, is used in the second step, catalyzed by the large alpha subunit of AS (TrpE) to produce anthranilate. In the absence of TrpG, TrpE can synthesize anthranilate directly from chorismate and high concentrations of ammonia (By similarity).
Step 2 of 5: Anthranilate phosphoribosyltransferase, gene trpD (ML0883), UniProt O69581, EC 2.4.2.18
  N-(5-phospho-beta-D-ribosyl)anthranilate + diphosphate = 5-phospho-alpha-D-ribose 1-diphosphate + anthranilate [RHEA:11768]
  Cofactors: Mg(2+)
  Evidence for the pathway: by sequence model
Step 3 of 5: Phosphoribosyl isomerase A, gene priA (ML1261), UniProt Q9CC56, EC 5.3.1.16, 5.3.1.24
  1-(5-phospho-beta-D-ribosyl)-5-[(5-phospho-beta-D-ribosylamino)methylideneamino]imidazole-4-carboxamide = 5-[(5-phospho-1-deoxy-D-ribulos-1-ylimino)methylamino]-1-(5-phospho-beta-D-ribosyl)imidazole-4-carboxamide [RHEA:15469]
  N-(5-phospho-beta-D-ribosyl)anthranilate = 1-(2-carboxyphenylamino)-1-deoxy-D-ribulose 5-phosphate [RHEA:21540]
  Location: Cytoplasm
Step 4 of 5: Indole-3-glycerol phosphate synthase, gene trpC (ML1271), UniProt Q9X7C7, EC 4.1.1.48
  1-(2-carboxyphenylamino)-1-deoxy-D-ribulose 5-phosphate + H(+) = (1S,2R)-1-C-(indol-3-yl)glycerol 3-phosphate + CO2 + H2O [RHEA:23476]
Step 5 of 5: Tryptophan synthase alpha chain, gene trpA (ML1273), UniProt Q9CC53, EC 4.2.1.20
  (1S,2R)-1-C-(indol-3-yl)glycerol 3-phosphate + L-serine = D-glyceraldehyde 3-phosphate + L-tryptophan + H2O [RHEA:10532]
  Function: The alpha subunit is responsible for the aldol cleavage of indoleglycerol phosphate to indole and glyceraldehyde 3-phosphate.
  Evidence for the pathway: by sequence model
Step 5 of 5: Tryptophan synthase beta chain, gene trpB (ML1272), UniProt Q9CC54, EC 4.2.1.20
  (1S,2R)-1-C-(indol-3-yl)glycerol 3-phosphate + L-serine = D-glyceraldehyde 3-phosphate + L-tryptophan + H2O [RHEA:10532]
  Cofactors: pyridoxal 5'-phosphate
